Cancer models in C. elegans
Cancer models in C. elegans. Natalia V. Kirienko, et al. Dev Dyn. ;239(5):1413-1448. PMC4098942, F5

Increased activity or ectopic expression of proteins in green boxes promotes mitotic proliferation. In the case of glp-1(gf) mutants, this results in germline tumor formation. Decreased activity of proteins in red boxes, either alone or in combination, also induces hyperproliferation and tumor formation. For simplicity, only a subset of known germline regulators is shown. In some cases genes depicted to act in parallel to GLP-1, such as TEG-4 and METT-10, may integrate their functions more directly within the GLP-1 pathway. Note the high degree of regulatory cross-talk between the core factors (gray lines). Dashed lines and question marks indicate predicted regulatory connections and missing components, respectively.

Text mining of the figure suggests these Caenorhabditis elegans genes: mett-10, dlc-1, gld-4, nos-3, teg-4, gld-1, lag-2, glp-1, puf-8, gld-2, gld-3, him-17
